Nr5a1 (MGI:MGI:1346833)
Organism: Mus musculus
Type: Gene Ontology causal activity model

Annotated activities:
- Nr5a1 has RNA polymerase II cis-regulatory region sequence-specific DNA binding; input Fshb [direct assay: PMID 12730328]
- Nr5a1 has RNA polymerase II cis-regulatory region sequence-specific DNA binding; input Vnn1 [direct assay: PMID 15590666]
- Nr5a1 has RNA polymerase II cis-regulatory region sequence-specific DNA binding; input Cga [direct assay: PMID 14726490]
- Nr5a1 has chromatin binding; input Mc2r [direct assay: PMID 16109736]
- Nr5a1 acts causally upstream of or within adrenal gland development (results in development of adrenal gland) [genetic interaction: PMID 11796523]
- Nr5a1 acts causally upstream of or within male gonad development [mutant phenotype: PMID 21820362]
- Nr5a1 acts causally upstream of or within positive regulation of transcription by RNA polymerase II (input Cyp26b1) [direct assay: PMID 21757499]
- Nr5a1 acts causally upstream of or within cell differentiation (occurs in gonad; results in acquisition of features of Sertoli cell) [genetic interaction: PMID 15829514]
- Nr5a1 acts causally upstream of or within hormone metabolic process [mutant phenotype: PMID 21820362]
- Nr5a1 acts causally upstream of or within regulation of transcription by RNA polymerase II [direct assay: PMID 12861022]
- Nr5a1 acts causally upstream of or within positive regulation of transcription by RNA polymerase II (input Nr0b1) [direct assay: PMID 10446902]
- Nr5a1 acts causally upstream of or within tissue development (results in development of adrenal cortex) [mutant phenotype: PMID 16176945]
- Nr5a1 acts causally upstream of or within male gonad development (results in development of testis) [genetic interaction: PMID 19457926]
- Nr5a1 acts causally upstream of or within maintenance of protein location in nucleus [direct assay: PMID 12610109]
- Nr5a1 acts causally upstream of or within cell differentiation (occurs in testis; results in acquisition of features of Leydig cell) [genetic interaction: PMID 15829514]
- Nr5a1 acts causally upstream of or within positive regulation of transcription by RNA polymerase II (input Vnn1) [direct assay: PMID 15590666]
- Nr5a1 acts causally upstream of or within positive regulation of DNA-templated transcription [direct assay: PMID 12730328]
- Nr5a1 acts causally upstream of or within positive regulation of transcription by RNA polymerase II (input Amh) [direct assay: PMID 12732652]
- Nr5a1 acts causally upstream of or within adrenal gland development [mutant phenotype: PMID 21820362]
- Nr5a1 acts causally upstream of or within luteinization [mutant phenotype: PMID 15118069]
- Nr5a1 acts causally upstream of or within regulation of DNA-templated transcription [direct assay: PMID 12651892]
- Nr5a1 acts causally upstream of or within adrenal gland development (results in development of adrenal cortex) [mutant phenotype: PMID 16176945]
- Nr5a1 acts causally upstream of or within reproductive process [mutant phenotype: PMID 21820362]
- Nr5a1 has protein binding; input Tbx19 [physical interaction: PMID 12651892]
- Nr5a1 has protein binding; input Nfya [physical interaction: PMID 12730328]
- Nr5a1 has protein binding; input Sox8 [physical interaction: PMID 12732652]
- Nr5a1 has protein binding; input Sox9 [physical interaction: PMID 12732652]